# Homogentisate 1,2-dioxygenase (Homogentisate 1, 2-dioxygenase, Hgd, UniProt G3V6C2)

Organism: not recorded

## Reactions catalysed
Homogentisic acid + Oxygen => Maleylacetoacetic acid